Organism: Arabidopsis thaliana
Source: PlantRegMap (part 1 of 8)

Targets (4248):
- PPa1 (AT1G01050), pyrophosphorylase 1: ChIP-seq (seedling)
- LHY (AT1G01060), Homeodomain-like superfamily protein: ChIP-seq (seedling)
- GIF2 (AT1G01160), GRF1-interacting factor 2: ChIP-seq (seedling)
- AT1G01210, DNA-directed RNA polymerase, subunit M, archaeal: ChIP-seq (seedling)
- AT1G01225, NC domain-containing protein-like protein: ChIP-seq (seedling)
- CNGC10 (AT1G01340), cyclic nucleotide gated channel 10: ChIP-seq (seedling)
- AT1G01350, Zinc finger (CCCH-type/C3HC4-type RING finger) family protein: ChIP-seq (seedling)
- AT1G01355, Putative endonuclease or glycosyl hydrolase: ChIP-seq (seedling)
- AT1G01490, Heavy metal transport/detoxification superfamily protein: ChIP-seq (seedling)
- AT1G01500, Erythronate-4-phosphate dehydrogenase family protein: ChIP-seq (seedling)
- AN (AT1G01510), NAD(P)-binding Rossmann-fold superfamily protein: ChIP-seq (seedling)
- AT1G01540, Protein kinase superfamily protein: ChIP-seq (seedling)
- MPK11 (AT1G01560), MAP kinase 11: ChIP-seq (seedling)
- AT1G01630, Sec14p-like phosphatidylinositol transfer family protein: ChIP-seq (seedling)
- SPPL4 (AT1G01650), SIGNAL PEPTIDE PEPTIDASE-LIKE 4: ChIP-seq (seedling)
- AT1G01730, uncharacterized protein: ChIP-seq (seedling)
- BSK4 (AT1G01740), kinase with tetratricopeptide repeat domain-containing protein: ChIP-seq (seedling)
- AT1G01760, denosine deaminases acting on tRNA: ChIP-seq (seedling)
- KEA1 (AT1G01790), K+ efflux antiporter 1: ChIP-seq (seedling)
- AT1G01800, NAD(P)-binding Rossmann-fold superfamily protein: ChIP-seq (seedling)
- AT1G01810, uncharacterized protein: ChIP-seq (seedling)
- AT1G01880, 5'-3' exonuclease family protein: ChIP-seq (seedling)
- AT1G01910, P-loop containing nucleoside triphosphate hydrolases superfamily protein: ChIP-seq (seedling)
- AT1G01920, SET domain-containing protein: ChIP-seq (seedling)
- AT1G01930, zinc finger protein-like protein: ChIP-seq (seedling)
- AT1G01940, Cyclophilin-like peptidyl-prolyl cis-trans isomerase family protein: ChIP-seq (seedling)
- ARK2 (AT1G01950), armadillo repeat kinesin 2: ChIP-seq (seedling)
- EDA10 (AT1G01960), SEC7-like guanine nucleotide exchange family protein: ChIP-seq (seedling)
- AT1G01970, Tetratricopeptide repeat (TPR)-like superfamily protein: ChIP-seq (seedling)
- FUS5 (AT1G02090), Proteasome component (PCI) domain protein: ChIP-seq (seedling)
- AT1G02110, bZIP domain class transcription factor (DUF630 and DUF632): ChIP-seq (seedling)
- RA-5 (AT1G02130), RAS 5: ChIP-seq (seedling)
- ALG12 (AT1G02145), homolog of asparagine-linked glycosylation 12: ChIP-seq (seedling)
- AT1G02160, Cox19 family protein (CHCH motif): ChIP-seq (seedling)
- AT1G02180, ferredoxin-like protein: ChIP-seq (seedling)
- AT1G02190, Fatty acid hydroxylase superfamily: ChIP-seq (seedling)
- CER1 (AT1G02205), Fatty acid hydroxylase superfamily: ChIP-seq (seedling)
- AT1G02260, Divalent ion symporter: ChIP-seq (seedling)
- GA2OX6 (AT1G02400), gibberellin 2-oxidase 6: ChIP-seq (seedling)
- AT1G02420, Pentatricopeptide repeat (PPR) superfamily protein: ChIP-seq (seedling)
- AT1G02475, Polyketide cyclase/dehydrase and lipid transport superfamily protein: ChIP-seq (seedling)
- TPK4 (AT1G02510), Outward rectifying potassium channel protein: ChIP-seq (seedling)
- AT1G02590, Aldehyde oxidase/xanthine dehydrogenase, molybdopterin binding protein: ChIP-seq (seedling)
- CSLD5 (AT1G02730), cellulose synthase-like D5: ChIP-seq (seedling)
- AT1G02816, pectinesterase (Protein of unknown function, DUF538): ChIP-seq (seedling)
- AT1G02830, Ribosomal L22e protein family: ChIP-seq (seedling)
- BGLU11 (AT1G02850), beta glucosidase 11: ChIP-seq (seedling)
- GSTF6 (AT1G02930), glutathione S-transferase 6: ChIP-seq (seedling)
- AT1G03030, P-loop containing nucleoside triphosphate hydrolases superfamily protein: ChIP-seq (seedling)
- AT1G03106, uncharacterized protein: ChIP-seq (seedling)
- TRM82 (AT1G03110), Transducin/WD40 repeat-like superfamily protein: ChIP-seq (seedling)
- PSAD-2 (AT1G03130), photosystem I subunit D-2: ChIP-seq (seedling)
- AT1G03140, splicing factor Prp18 family protein: ChIP-seq (seedling)
- AT1G03150, Acyl-CoA N-acyltransferases (NAT) superfamily protein: ChIP-seq (seedling)
- AT1G03180, non-structural protein: ChIP-seq (seedling)
- AT1G03200, uncharacterized protein: ChIP-seq (seedling)
- AT1G03240, uncharacterized protein: ChIP-seq (seedling)
- ATDUF1 (AT1G03300), agenet domain protein (DOMAIN OF UNKNOWN FUNCTION 724 1): ChIP-seq (seedling)
- DBE1 (AT1G03310), debranching enzyme 1: ChIP-seq (seedling)
- RRP4 (AT1G03360), ribosomal RNA processing 4: ChIP-seq (seedling)
- 2A6 (AT1G03410), 2-oxoglutarate (2OG) and Fe(II)-dependent oxygenase superfamily protein: ChIP-seq (seedling)
- BSU1 (AT1G03445), Serine/threonine protein phosphatase family protein: ChIP-seq (seedling)
- AT1G03457, RNA-binding (RRM/RBD/RNP motifs) family protein: ChIP-seq (seedling)
- LIN2 (AT1G03475), Coproporphyrinogen III oxidase: ChIP-seq (seedling)
- AT1G03510, Tetratricopeptide repeat (TPR)-like superfamily protein: ChIP-seq (seedling)
- AT1G03515, tRNA-Asp: ChIP-seq (seedling)
- AT1G03570, tRNA-Gln: ChIP-seq (seedling)
- POR C (AT1G03630), protochlorophyllide oxidoreductase C: ChIP-seq (seedling)
- SOM (AT1G03790), Zinc finger C-x8-C-x5-C-x3-H type family protein: ChIP-seq (seedling)
- PHB2 (AT1G03860), prohibitin 2: ChIP-seq (seedling)
- GBF4 (AT1G03970), G-box binding factor 4: ChIP-seq (seedling)
- AT1G03982, PAK-box/P21-Rho-binding family protein: ChIP-seq (seedling)
- PSAT1 (AT1G04010), phospholipid sterol acyl transferase 1: ChIP-seq (seedling)
- TOM22-I (AT1G04070), translocase of outer membrane 22-I: ChIP-seq (seedling)
- ABCC5 (AT1G04120), multidrug resistance-associated protein 5: ChIP-seq (seedling)
- TPR2 (AT1G04130), Tetratricopeptide repeat (TPR)-like superfamily protein: ChIP-seq (seedling)
- AT1G04300, TRAF-like superfamily protein: ChIP-seq (seedling)
- AT1G04480, Ribosomal protein L14p/L23e family protein: ChIP-seq (seedling)
- AT1G04590, PPR containing-like protein: ChIP-seq (seedling)
- PKT4 (AT1G04710), peroxisomal 3-ketoacyl-CoA thiolase 4: ChIP-seq (seedling)
- CTF18 (AT1G04730), P-loop containing nucleoside triphosphate hydrolases superfamily protein: ChIP-seq (seedling)
- VAMP721 (AT1G04750), vesicle-associated membrane protein 721: ChIP-seq (seedling)
- AT1G04790, RING/U-box superfamily protein: ChIP-seq (seedling)
- AT1G04910, O-fucosyltransferase family protein: ChIP-seq (seedling)
- SPS3F (AT1G04920), sucrose phosphate synthase 3F: ChIP-seq (seedling)
- AT1G04930, hydroxyproline-rich glycoprotein family protein: ChIP-seq (seedling)
- Tic20-I (AT1G04940), translocon at the inner envelope membrane of chloroplasts 20: ChIP-seq (seedling)
- AT1G04945, HIT-type Zinc finger family protein: ChIP-seq (seedling)
- AT1G04960, golgin family A protein (DUF1664): ChIP-seq (seedling)
- AT1G04970, lipid-binding serum glycoprotein family protein: ChIP-seq (seedling)
- AT1G04985, triacylglycerol lipase-like protein: ChIP-seq (seedling)
- AT1G05080, F-box/RNI-like/FBD-like domains-containing protein: ChIP-seq (seedling)
- AT1G05136, uncharacterized protein: ChIP-seq (seedling)
- AT1G05150, Calcium-binding tetratricopeptide family protein: ChIP-seq (seedling)
- emb2394 (AT1G05190), Ribosomal protein L6 family: ChIP-seq (seedling)
- GLR3.4 (AT1G05200), glutamate receptor 3.4: ChIP-seq (seedling)
- AT1G05210, Transmembrane protein 97, Putative: ChIP-seq (seedling)
- AT1G05220, Transmembrane protein 97, Putative: ChIP-seq (seedling)
- AT1G05350, NAD(P)-binding Rossmann-fold superfamily protein: ChIP-seq (seedling)
- KMS2 (AT1G05360), vacuole membrane-like protein: ChIP-seq (seedling)
- AT1G05400, uncharacterized protein: ChIP-seq (seedling)
- AT1G05430, uncharacterized protein: ChIP-seq (seedling)
- AT1G05670, Pentatricopeptide repeat (PPR-like) superfamily protein: ChIP-seq (seedling)
- AT1G05675, UDP-Glycosyltransferase superfamily protein: ChIP-seq (seedling)
- UGT74E2 (AT1G05680), Uridine diphosphate glycosyltransferase 74E2: ChIP-seq (seedling)
- AT1G05720, selenoprotein family protein: ChIP-seq (seedling)
- AT1G05770, Mannose-binding lectin superfamily protein: ChIP-seq (seedling)
- AT1G05835, PHD finger protein: ChIP-seq (seedling)
- POM1 (AT1G05850), Chitinase family protein: ChIP-seq (seedling)
- AT1G05860, INO80 complex subunit D-like protein: ChIP-seq (seedling)
- AT1G05960, ARM repeat superfamily protein: ChIP-seq (seedling)
- AT1G06000, UDP-Glycosyltransferase superfamily protein: ChIP-seq (seedling)
- AT1G06120, Fatty acid desaturase family protein: ChIP-seq (seedling)
- GLX2-4 (AT1G06130), glyoxalase 2-4: ChIP-seq (seedling)
- AT1G06148, uncharacterized protein: ChIP-seq (seedling)
- AT1G06200, Peptidase S24/S26A/S26B/S26C family protein: ChIP-seq (seedling)
- AT1G06210, ENTH/VHS/GAT family protein: ChIP-seq (seedling)
- ACX3 (AT1G06290), acyl-CoA oxidase 3: ChIP-seq (seedling)
- AT1G06380, Ribosomal protein L1p/L10e family: ChIP-seq (seedling)
- AT1G06420, DNA ligase-like protein: ChIP-seq (seedling)
- AT1G06475, uncharacterized protein: ChIP-seq (seedling)
- AT1G06515, transmembrane protein, putative (DUF3317): ChIP-seq (seedling)
- PMD2 (AT1G06530), Tropomyosin-like protein: ChIP-seq (seedling)
- JASON (AT1G06660), aspartyl/glutamyl-tRNA(Asn/Gln) amidotransferase subunit: ChIP-seq (seedling)
- AT1G06790, RNA polymerase Rpb7 N-terminal domain-containing protein: ChIP-seq (seedling)
- EXO70B2 (AT1G07000), exocyst subunit exo70 family protein B2: ChIP-seq (seedling)
- DFO (AT1G07060), uncharacterized protein: ChIP-seq (seedling)
- AT1G07070, Ribosomal protein L35Ae family protein: ChIP-seq (seedling)
- AT1G07119, ncRNA: ChIP-seq (seedling)
- AT1G07160, Protein phosphatase 2C family protein: ChIP-seq (seedling)
- AT1G07170, PHF5-like protein: ChIP-seq (seedling)
- AT1G07210, Ribosomal protein S18: ChIP-seq (seedling)
- AT1G07280, Tetratricopeptide repeat (TPR)-like superfamily protein: ChIP-seq (seedling)
- RPL4 (AT1G07320), ribosomal protein L4: ChIP-seq (seedling)
- AT1G07470, Transcription factor IIA, alpha/beta subunit: ChIP-seq (seedling)
- AT1G07480, Transcription factor IIA, alpha/beta subunit: ChIP-seq (seedling)
- PLL5 (AT1G07630), pol-like 5: ChIP-seq (seedling)
- RAD51D (AT1G07745), DNA repair RAD51-like protein: ChIP-seq (seedling)
- AT1G07820, Histone superfamily protein: ChIP-seq (seedling)
- AT1G07830, ribosomal protein L29 family protein: ChIP-seq (seedling)
- AT1G07860, Serine/Threonine-kinase RLCKVII protein: ChIP-seq (seedling)
- AT1G07870, Protein kinase superfamily protein: ChIP-seq (seedling)
- LBD1 (AT1G07900), LOB domain-containing protein 1: ChIP-seq (seedling)
- RNL (AT1G07910), RNAligase: ChIP-seq (seedling)
- AT1G07940, GTP binding Elongation factor Tu family protein: ChIP-seq (seedling)
- NF-YC10 (AT1G07980), nuclear factor Y, subunit C10: ChIP-seq (seedling)
- AT1G07985, uncharacterized protein: ChIP-seq (seedling)
- AT1G07990, SIT4 phosphatase-associated family protein: ChIP-seq (seedling)
- TPST (AT1G08030), tyrosylprotein sulfotransferase: ChIP-seq (seedling)
- AT1G08040, trimethylguanosine synthase (DUF707): ChIP-seq (seedling)
- U1.5 (AT1G08115), ncRNA: ChIP-seq (seedling)
- AT1G08120, TP53-regulating kinase-like protein: ChIP-seq (seedling)
- AT1G08210, Eukaryotic aspartyl protease family protein: ChIP-seq (seedling)
- ADT6 (AT1G08250), arogenate dehydratase 6: ChIP-seq (seedling)
- AT1G08270, vacuolar protein sorting-associated protein: ChIP-seq (seedling)
- AT1G08360, Ribosomal protein L1p/L10e family: ChIP-seq (seedling)
- CRT3 (AT1G08450), calreticulin 3: ChIP-seq (seedling)
- SSL3 (AT1G08470), strictosidine synthase-like 3: ChIP-seq (seedling)
- CPNIFS (AT1G08490), chloroplastic NIFS-like cysteine desulfurase: ChIP-seq (seedling)
- ENODL18 (AT1G08500), early nodulin-like protein 18: ChIP-seq (seedling)
- AT1G08530, chitinase-like protein: ChIP-seq (seedling)
- SYP111 (AT1G08560), syntaxin of plants 111: ChIP-seq (seedling)
- AT1G08592, ncRNA: ChIP-seq (seedling)
- AT1G08610, Pentatricopeptide repeat (PPR) superfamily protein: ChIP-seq (seedling)
- PS1 (AT1G08700), Presenilin-1: ChIP-seq (seedling)
- AT1G08760, GPI-anchored adhesin-like protein, putative (DUF936): ChIP-seq (seedling)
- AIP3 (AT1G08780), ABI3-interacting protein 3: ChIP-seq (seedling)
- SR30 (AT1G09140), SERINE-ARGININE PROTEIN 30: ChIP-seq (seedling)
- AT1G09150, pseudouridine synthase and archaeosine transglycosylase (PUA) domain-containing protein: ChIP-seq (seedling)
- AT1G09176, uncharacterized protein: ChIP-seq (seedling)
- CRT1b (AT1G09210), calreticulin 1b: ChIP-seq (seedling)
- AT1G09280, rhodanese-like domain protein: ChIP-seq (seedling)
- AT1G09330, golgi apparatus membrane protein-like protein ECHIDNA protein: ChIP-seq (seedling)
- CRB (AT1G09340), chloroplast RNA binding protein: ChIP-seq (seedling)
- G6PD4 (AT1G09420), glucose-6-phosphate dehydrogenase 4: ChIP-seq (seedling)
- ACLA-3 (AT1G09430), ATP-citrate lyase A-3: ChIP-seq (seedling)
- AT1G09490, NAD(P)-binding Rossmann-fold superfamily protein: ChIP-seq (seedling)
- AT1G09520, uncharacterized protein: ChIP-seq (seedling)
- AT1G09575, calcium uniporter-like protein (DUF607): ChIP-seq (seedling)
- RAB11c (AT1G09630), RAB GTPase 11C: ChIP-seq (seedling)
- AT1G09640, Translation elongation factor EF1B, gamma chain: ChIP-seq (seedling)
- AT1G09660, RNA-binding KH domain-containing protein: ChIP-seq (seedling)
- AT1G09680, Pentatricopeptide repeat (PPR) superfamily protein: ChIP-seq (seedling)
- AT1G09730, Cysteine proteinases superfamily protein: ChIP-seq (seedling)
- AT1G09740, Adenine nucleotide alpha hydrolases-like superfamily protein: ChIP-seq (seedling)
- AT1G09750, Eukaryotic aspartyl protease family protein: ChIP-seq (seedling)
- AT1G09800, Pseudouridine synthase family protein: ChIP-seq (seedling)
- AT1G09920, TRAF-type zinc finger-like protein: ChIP-seq (seedling)
- SUT4 (AT1G09960), sucrose transporter 4: ChIP-seq (seedling)
- AT1G09980, Putative serine esterase family protein: ChIP-seq (seedling)
- ERG28 (AT1G10030), ergosterol biosynthesis protein: ChIP-seq (seedling)
- AT1G10090, Early-responsive to dehydration stress protein (ERD4): ChIP-seq (seedling)
- AT1G10180, LOW protein: exocyst complex component-like protein: ChIP-seq (seedling)
- MPK1 (AT1G10210), mitogen-activated protein kinase 1: ChIP-seq (seedling)
- AT1G10330, Tetratricopeptide repeat (TPR)-like superfamily protein: ChIP-seq (seedling)
- AT1G10490, GNAT acetyltransferase (DUF699): ChIP-seq (seedling)
- CPISCA (AT1G10500), chloroplast-localized ISCA-like protein: ChIP-seq (seedling)
- emb2004 (AT1G10510), RNI-like superfamily protein: ChIP-seq (seedling)
- Pol{lambda} (AT1G10520), DNA polymerase lambda (POLL): ChIP-seq (seedling)
- AT1G10590, Nucleic acid-binding, OB-fold-like protein: ChIP-seq (seedling)
- AT1G10690, cyclin-dependent kinase inhibitor: ChIP-seq (seedling)
- PRS3 (AT1G10700), phosphoribosyl pyrophosphate (PRPP) synthase 3: ChIP-seq (seedling)
- PHS1 (AT1G10710), poor homologous synapsis 1: ChIP-seq (seedling)
- AT1G10730, Clathrin adaptor complexes medium subunit family protein: ChIP-seq (seedling)
- AT1G10865, cytochrome C oxidase assembly factor: ChIP-seq (seedling)
- AT1G10890, arginine/glutamate-rich 1 protein: ChIP-seq (seedling)
- AT1G10980, Lung seven transmembrane receptor family protein: ChIP-seq (seedling)
- MLO4 (AT1G11000), Seven transmembrane MLO family protein: ChIP-seq (seedling)
- AT1G11050, Protein kinase superfamily protein: ChIP-seq (seedling)
- AT1G11090, alpha/beta-Hydrolases superfamily protein: ChIP-seq (seedling)
- SCAMP2 (AT1G11180), Secretory carrier membrane protein (SCAMP) family protein: ChIP-seq (seedling)
- AT1G11200, organic solute transporter ostalpha protein (DUF300): ChIP-seq (seedling)
- AT1G11220, cotton fiber, putative (DUF761): ChIP-seq (seedling)
- AT1G11230, transmembrane protein, putative (DUF761): ChIP-seq (seedling)
- AT1G11280, S-locus lectin protein kinase family protein: ChIP-seq (seedling)
- CRR22 (AT1G11290), Pentatricopeptide repeat (PPR) superfamily protein: ChIP-seq (seedling)
- AT1G11300, G-type lectin S-receptor-like Serine/Threonine-kinase: ChIP-seq (seedling)
- SD1-13 (AT1G11350), S-domain-1 13: ChIP-seq (seedling)
- PYM (AT1G11400), partner of Y14-MAGO: ChIP-seq (seedling)
- AT1G11440, uncharacterized protein: ChIP-seq (seedling)
- AT1G11608, F-box associated ubiquitination effector family protein: ChIP-seq (seedling)
- AT1G11670, MATE efflux family protein: ChIP-seq (seedling)
- CYP51G1 (AT1G11680), CYTOCHROME P450 51G1: ChIP-seq (seedling)
- AT1G11880, transferases, transferring hexosyl groups: ChIP-seq (seedling)
- SEC22 (AT1G11890), Synaptobrevin family protein: ChIP-seq (seedling)
- AT1G12000, Phosphofructokinase family protein: ChIP-seq (seedling)
- SNOR111 (AT1G12013), ncRNA: ChIP-seq (seedling)
- AT1G12120, hypothetical protein (DUF863): ChIP-seq (seedling)
- AT1G12290, Disease resistance protein (CC-NBS-LRR class) family: ChIP-seq (seedling)
- AT1G12300, Tetratricopeptide repeat (TPR)-like superfamily protein: ChIP-seq (seedling)
- AT1G12310, Calcium-binding EF-hand family protein: ChIP-seq (seedling)
- AT1G12380, uncharacterized protein: ChIP-seq (seedling)
- CLP2 (AT1G12410), CLP protease proteolytic subunit 2: ChIP-seq (seedling)
- AT1G12440, A20/AN1-like zinc finger family protein: ChIP-seq (seedling)
- AT1G12450, SNARE associated Golgi protein family: ChIP-seq (seedling)
- AT1G12650, rRNA biogenesis RRP36-like protein: ChIP-seq (seedling)
- AT1G12800, Nucleic acid-binding, OB-fold-like protein: ChIP-seq (seedling)
- AFB3 (AT1G12820), auxin signaling F-box 3: ChIP-seq (seedling)
- AT1G12830, nucleolin: ChIP-seq (seedling)
- DET3 (AT1G12840), vacuolar ATP synthase subunit C (VATC) / V-ATPase C subunit / vacuolar proton pump C subunit (DET3): ChIP-seq (seedling)
- GAPA-2 (AT1G12900), glyceraldehyde 3-phosphate dehydrogenase A subunit 2: ChIP-seq (seedling)
- AT1G12990, beta-1,4-N-acetylglucosaminyltransferase family protein: ChIP-seq (seedling)
- EIF4B2 (AT1G13020), eukaryotic initiation factor 4B2: ChIP-seq (seedling)
- ORP1D (AT1G13170), OSBP(oxysterol binding protein)-related protein 1D: ChIP-seq (seedling)
- AHP2 (AT1G13330), Tat-binding protein 1(Tbp-1)-interacting protein (TBPIP): ChIP-seq (seedling)
- AT1G13350, Protein kinase superfamily protein: ChIP-seq (seedling)
- AT1G13380, sodium/hydrogen exchanger (DUF1218): ChIP-seq (seedling)
- ST4C (AT1G13430), sulfotransferase 4C: ChIP-seq (seedling)
- GAPC2 (AT1G13440), glyceraldehyde-3-phosphate dehydrogenase C2: ChIP-seq (seedling)
- AT1G13460, Protein phosphatase 2A regulatory B subunit family protein: ChIP-seq (seedling)
- AT1G13470, hypothetical protein (DUF1262): ChIP-seq (seedling)
- PSK1 (AT1G13590), phytosulfokine 1 precursor: ChIP-seq (seedling)
- DRL1 (AT1G13870), KTI12-like, chromatin associated protein: ChIP-seq (seedling)
- AT1G13880, ELM2 domain-containing protein: ChIP-seq (seedling)
- AT1G13970, beta-hexosaminidase (DUF1336): ChIP-seq (seedling)
- AT1G13990, plant/protein: ChIP-seq (seedling)
- AT1G14060, GCK domain-containing protein: ChIP-seq (seedling)
- AT1G14070: ChIP-seq (seedling)
- PnsL2 (AT1G14150), PsbQ-like 2: ChIP-seq (seedling)
- AT1G14205, Ribosomal L18p/L5e family protein: ChIP-seq (seedling)
- AT1G14230, GDA1/CD39 nucleoside phosphatase family protein: ChIP-seq (seedling)
- AT1G14270, CAAX amino terminal protease family protein: ChIP-seq (seedling)
- PKS2 (AT1G14280), phytochrome kinase substrate 2: ChIP-seq (seedling)
- AT1G14330, Galactose oxidase/kelch repeat superfamily protein: ChIP-seq (seedling)
- UTR3 (AT1G14360), UDP-galactose transporter 3: ChIP-seq (seedling)
- MIOX1 (AT1G14520), myo-inositol oxygenase 1: ChIP-seq (seedling)
- AT1G14650, SWAP (Suppressor-of-White-APricot)/surp domain-containing protein / ubiquitin family protein: ChIP-seq (seedling)
- NHX8 (AT1G14660), Na+/H+ exchanger 8: ChIP-seq (seedling)
- AT1G14680, early endosome antigen: ChIP-seq (seedling)
- MAP65-7 (AT1G14690), microtubule-associated protein 65-7: ChIP-seq (seedling)
- AT1G14820, Sec14p-like phosphatidylinositol transfer family protein: ChIP-seq (seedling)
- DL1C (AT1G14830), DYNAMIN-like 1C: ChIP-seq (seedling)
- NUP155 (AT1G14850), nucleoporin 155: ChIP-seq (seedling)
- HMGA (AT1G14900), high mobility group A: ChIP-seq (seedling)
- AT1G15002, ncRNA: ChIP-seq (seedling)
- GAT1_2.1 (AT1G15040), Class I glutamine amidotransferase-like superfamily protein: ChIP-seq (seedling)
- AT1G15045: ChIP-seq (seedling)
- AT1G15090, tRNA-Asn: ChIP-seq (seedling)
- AT1G15175, ncRNA: ChIP-seq (seedling)
- AT1G15180, MATE efflux family protein: ChIP-seq (seedling)
- AT1G15230, uncharacterized protein: ChIP-seq (seedling)
- AT1G15240, phox (PX) domain-containing protein: ChIP-seq (seedling)
- AT1G15270, Translation machinery associated TMA7: ChIP-seq (seedling)
- AT1G15280, CASC3/Barentsz eIF4AIII binding protein: ChIP-seq (seedling)
- MBD10 (AT1G15340), methyl-CPG-binding domain 10: ChIP-seq (seedling)
- AT1G15370, SNARE-like superfamily protein: ChIP-seq (seedling)
- AT1G15420, WD repeat protein: ChIP-seq (seedling)
- AT1G15530, Concanavalin A-like lectin protein kinase family protein: ChIP-seq (seedling)
- AT1G15640, uncharacterized protein: ChIP-seq (seedling)
- AVP1 (AT1G15690), Inorganic H pyrophosphatase family protein: ChIP-seq (seedling)
- AT1G15760, Sterile alpha motif (SAM) domain-containing protein: ChIP-seq (seedling)
- AT1G15800, uncharacterized protein: ChIP-seq (seedling)
- AT1G15810, S15/NS1, RNA-binding protein: ChIP-seq (seedling)
- AT1G15840, uncharacterized protein: ChIP-seq (seedling)
- AT1G15885, uncharacterized protein: ChIP-seq (seedling)
- AT1G15930, Ribosomal protein L7Ae/L30e/S12e/Gadd45 family protein: ChIP-seq (seedling)
- PnsB1 (AT1G15980), NDH-dependent cyclic electron flow 1: ChIP-seq (seedling)
- MGT2 (AT1G16010), magnesium transporter 2: ChIP-seq (seedling)
- AT1G16020, vacuolar fusion protein (DUF1712): ChIP-seq (seedling)
- AT1G16040, phosphatidylinositol-glycan biosynthesis class F-like protein: ChIP-seq (seedling)
- AT1G16100, tRNA-Lys: ChIP-seq (seedling)
- AT1G16170, ephrin-A3 protein: ChIP-seq (seedling)
- AT1G16250, Galactose oxidase/kelch repeat superfamily protein: ChIP-seq (seedling)
- RH36 (AT1G16280), RNA helicase 36: ChIP-seq (seedling)
- GAPCP-2 (AT1G16300), glyceraldehyde-3-phosphate dehydrogenase of plastid 2: ChIP-seq (seedling)
- CYCB3;1 (AT1G16330), cyclin b3;1: ChIP-seq (seedling)
- AT1G16430, Surfeit locus protein 5 subunit 22 of Mediator complex: ChIP-seq (seedling)
- AT1G16445, S-adenosyl-L-methionine-dependent methyltransferases superfamily protein: ChIP-seq (seedling)
- AT1G16570, UDP-Glycosyltransferase superfamily protein: ChIP-seq (seedling)
- REV7 (AT1G16590), DNA-binding HORMA family protein: ChIP-seq (seedling)
- AT1G16635, ncRNA: ChIP-seq (seedling)
- AT1G16640, AP2/B3-like transcriptional factor family protein: ChIP-seq (seedling)
- UP6 (AT1G16730), uncharacterized protein: ChIP-seq (seedling)
- AT1G16740, Ribosomal protein L20: ChIP-seq (seedling)
- AT1G16800, P-loop containing nucleoside triphosphate hydrolases superfamily protein: ChIP-seq (seedling)
- AT1G16810, 7-dehydrocholesterol reductase-like protein: ChIP-seq (seedling)
- AT1G16830, Pentatricopeptide repeat (PPR) superfamily protein: ChIP-seq (seedling)
- AT1G16850, uncharacterized protein: ChIP-seq (seedling)
- AT1G16870, mitochondrial 28S ribosomal protein S29-like protein: ChIP-seq (seedling)
- ACR11 (AT1G16880), uridylyltransferase-like protein: ChIP-seq (seedling)
- EBS3 (AT1G16900), Alg9-like mannosyltransferase family: ChIP-seq (seedling)
- RABA1b (AT1G16920), RAB GTPase homolog A1B: ChIP-seq (seedling)
- SPS2 (AT1G17050), solanesyl diphosphate synthase 2: ChIP-seq (seedling)
- STIPL1 (AT1G17070), GC-rich sequence DNA-binding factor-like protein with Tuftelin interacting domain-containing protein: ChIP-seq (seedling)
- AT1G17090, uncharacterized protein: ChIP-seq (seedling)
- HBP1 (AT1G17100), SOUL heme-binding family protein: ChIP-seq (seedling)
- AT1G17145, RING/U-box superfamily protein: ChIP-seq (seedling)
- AT1G17350, NADH:ubiquinone oxidoreductase intermediate-associated protein 30: ChIP-seq (seedling)
- UBP1B (AT1G17370), oligouridylate binding protein 1B: ChIP-seq (seedling)
- LOX3 (AT1G17420), lipoxygenase 3: ChIP-seq (seedling)
- AT1G17450, B-block binding subunit of TFIIIC: ChIP-seq (seedling)
- ELF4-L4 (AT1G17455), ELF4-like 4: ChIP-seq (seedling)
- TRFL3 (AT1G17460), TRF-like 3: ChIP-seq (seedling)
- IQD7 (AT1G17480), IQ-domain 7: ChIP-seq (seedling)
- HAB2 (AT1G17550), homology to ABI2: ChIP-seq (seedling)
- AT1G17620, Late embryogenesis abundant (LEA) hydroxyproline-rich glycoprotein family: ChIP-seq (seedling)
- AT1G17790, DNA-binding bromodomain-containing protein: ChIP-seq (seedling)
- AT1G17850, Rhodanese/Cell cycle control phosphatase superfamily protein: ChIP-seq (seedling)
- AT1G17860, Kunitz family trypsin and protease inhibitor protein: ChIP-seq (seedling)
- GER2 (AT1G17890), NAD(P)-binding Rossmann-fold superfamily protein: ChIP-seq (seedling)
- AT1G18070, Translation elongation factor EF1A/initiation factor IF2gamma family protein: ChIP-seq (seedling)
- ATARCA (AT1G18080), Transducin/WD40 repeat-like superfamily protein: ChIP-seq (seedling)
- AT1G18090, 5'-3' exonuclease family protein: ChIP-seq (seedling)
- EPR1 (AT1G18330), Homeodomain-like superfamily protein: ChIP-seq (seedling)
- AT1G18335, Acyl-CoA N-acyltransferases (NAT) superfamily protein: ChIP-seq (seedling)
- AT1G18340, basal transcription factor complex subunit-like protein: ChIP-seq (seedling)
- AT1G18360, alpha/beta-Hydrolases superfamily protein: ChIP-seq (seedling)
- AT1G18382, ncRNA: ChIP-seq (seedling)
- AT1G18415, ncRNA: ChIP-seq (seedling)
- AT1G18440, Peptidyl-tRNA hydrolase family protein: ChIP-seq (seedling)
- SLP2 (AT1G18480), Calcineurin-like metallo-phosphoesterase superfamily protein: ChIP-seq (seedling)
- XXT4 (AT1G18690), Galactosyl transferase GMA12/MNN10 family protein: ChIP-seq (seedling)
- AT1G18735, ncRNA: ChIP-seq (seedling)
- AT1G18745, ncRNA: ChIP-seq (seedling)
- AGL65 (AT1G18750), AGAMOUS-like 65: ChIP-seq (seedling)
- AT1G18850, uncharacterized protein: ChIP-seq (seedling)
- AT1G18940, Nodulin-like / Major Facilitator Superfamily protein: ChIP-seq (seedling)
- AT1G18950, DDT domain superfamily: ChIP-seq (seedling)
- AT1G19070, F-box family protein: ChIP-seq (seedling)
- TTN10 (AT1G19080), GINS complex protein: ChIP-seq (seedling)
- FMO1 (AT1G19250), flavin-dependent monooxygenase 1: ChIP-seq (seedling)
- AT1G19290, Pentatricopeptide repeat (PPR) superfamily protein: ChIP-seq (seedling)
- AT1G19340, Methyltransferase MT-A70 family protein: ChIP-seq (seedling)
- RRA3 (AT1G19360), Nucleotide-diphospho-sugar transferase family protein: ChIP-seq (seedling)
- AT1G19373, ncRNA: ChIP-seq (seedling)
- AT1G19400, Erythronate-4-phosphate dehydrogenase family protein: ChIP-seq (seedling)
- AT1G19430, S-adenosyl-L-methionine-dependent methyltransferases superfamily protein: ChIP-seq (seedling)
- MIR864 (AT1G19464), ncRNA: ChIP-seq (seedling)
- DHAR1 (AT1G19570), dehydroascorbate reductase: ChIP-seq (seedling)
- GAMMA CA1 (AT1G19580), gamma carbonic anhydrase 1: ChIP-seq (seedling)
- ATTRX4 (AT1G19730), Thioredoxin superfamily protein: ChIP-seq (seedling)
- AT1G19750, Transducin/WD40 repeat-like superfamily protein: ChIP-seq (seedling)
- MGH3 (AT1G19890), male-gamete-specific histone H3: ChIP-seq (seedling)
- AVA-P2 (AT1G19910), ATPase, F0/V0 complex, subunit C protein: ChIP-seq (seedling)
- AT1G19930, Galactose oxidase/kelch repeat superfamily protein: ChIP-seq (seedling)
- AT1G19970, ER lumen protein retaining receptor family protein: ChIP-seq (seedling)
- AT1G19980, cytomatrix protein-like protein: ChIP-seq (seedling)
- TUB5 (AT1G20010), tubulin beta-5 chain: ChIP-seq (seedling)
- AT1G20040, tRNA-Leu: ChIP-seq (seedling)
- AT1G20180, transmembrane protein (DUF677): ChIP-seq (seedling)
- AT1G20410, Pseudouridine synthase family protein: ChIP-seq (seedling)
- AT1G20420, tRNA-Pro: ChIP-seq (seedling)
- AT1G20460, NADH-ubiquinone oxidoreductase chain: ChIP-seq (seedling)
- AT1G20540, Transducin/WD40 repeat-like superfamily protein: ChIP-seq (seedling)
- AT1G20691, ncRNA: ChIP-seq (seedling)
- HMGB2 (AT1G20693), high mobility group B2: ChIP-seq (seedling)
- AT1G20750, RAD3-like DNA-binding helicase protein: ChIP-seq (seedling)
- AT1G20760, Calcium-binding EF hand family protein: ChIP-seq (seedling)
- SAUL1 (AT1G20780), senescence-associated E3 ubiquitin ligase 1: ChIP-seq (seedling)
- AT1G20800, F-box/associated interaction domain protein: ChIP-seq (seedling)
- AT1G20810, FKBP-like peptidyl-prolyl cis-trans isomerase family protein: ChIP-seq (seedling)
- AT1G20816, outer envelope pore-like protein: ChIP-seq (seedling)
- AT1G20890, caveolin-1 protein: ChIP-seq (seedling)
- CDKB2;2 (AT1G20930), cyclin-dependent kinase B2;2: ChIP-seq (seedling)
- emb1507 (AT1G20960), U5 small nuclear ribonucleoprotein helicase: ChIP-seq (seedling)
- LSM3A (AT1G21190), Small nuclear ribonucleoprotein family protein: ChIP-seq (seedling)
- AT1G21200, sequence-specific DNA binding transcription factor: ChIP-seq (seedling)
- AT1G21280, Copia-like polyprotein/retrotransposon: ChIP-seq (seedling)
- AT1G21580, Zinc finger C-x8-C-x5-C-x3-H type family protein: ChIP-seq (seedling)
- AT1G21610, wound-responsive family protein: ChIP-seq (seedling)
- SWI3C (AT1G21700), SWITCH/sucrose nonfermenting 3C: ChIP-seq (seedling)
- AT1G21790, TRAM, LAG1 and CLN8 (TLC) lipid-sensing domain containing protein: ChIP-seq (seedling)
- UREF (AT1G21840), urease accessory protein F: ChIP-seq (seedling)
- sks8 (AT1G21850), SKU5 similar 8: ChIP-seq (seedling)
- LYM1 (AT1G21880), lysm domain GPI-anchored protein 1 precursor: ChIP-seq (seedling)
- p24delta5 (AT1G21900), emp24/gp25L/p24 family/GOLD family protein: ChIP-seq (seedling)
- AT1G22403, ncRNA: ChIP-seq (seedling)
- AT1G22410, Class-II DAHP synthetase family protein: ChIP-seq (seedling)
- AT1G22520, MICOS complex subunit Mic10-like protein (DUF543): ChIP-seq (seedling)
- A/N-InvD (AT1G22650), Plant neutral invertase family protein: ChIP-seq (seedling)
- AT1G22750, uncharacterized protein: ChIP-seq (seedling)
- AT1G22910, RNA-binding (RRM/RBD/RNP motifs) family protein: ChIP-seq (seedling)
- AT1G22960, Pentatricopeptide repeat (PPR) superfamily protein: ChIP-seq (seedling)
- MDP40 (AT1G23060), uncharacterized protein: ChIP-seq (seedling)
- AT1G23110, fold protein: ChIP-seq (seedling)
- AT1G23120, Polyketide cyclase/dehydrase and lipid transport superfamily protein: ChIP-seq (seedling)
- AT1G23220, Dynein light chain type 1 family protein: ChIP-seq (seedling)
- RPL27AB (AT1G23290), Ribosomal protein L18e/L15 superfamily protein: ChIP-seq (seedling)
- AT1G23440, Peptidase C15, pyroglutamyl peptidase I-like protein: ChIP-seq (seedling)
- AT1G23450, PPR superfamily protein: ChIP-seq (seedling)
- ARF1 (AT1G23490), ADP-ribosylation factor 1: ChIP-seq (seedling)
- SRO2 (AT1G23550), uncharacterized protein: ChIP-seq (seedling)
- AOR (AT1G23740), Oxidoreductase, zinc-binding dehydrogenase family protein: ChIP-seq (seedling)
- AT1G23750, Nucleic acid-binding, OB-fold-like protein: ChIP-seq (seedling)
- SPDS1 (AT1G23820), spermidine synthase: ChIP-seq (seedling)
- AT1G23880, NHL domain-containing protein: ChIP-seq (seedling)
- AT1G23890, NHL domain-containing protein: ChIP-seq (seedling)
- GAMMA-ADAPTIN 1 (AT1G23900), gamma-adaptin 1: ChIP-seq (seedling)
- AT1G23980, RING/U-box superfamily protein: ChIP-seq (seedling)
- AT1G24095, Putative thiol-disulfide oxidoreductase DCC: ChIP-seq (seedling)
- FH4 (AT1G24150), formin homologue 4: ChIP-seq (seedling)
- LGT9 (AT1G24170), Nucleotide-diphospho-sugar transferases superfamily protein: ChIP-seq (seedling)
- AT1G24256, uncharacterized protein: ChIP-seq (seedling)
- AT1G24265, bZIP transcription factor, putative (DUF1664): ChIP-seq (seedling)
- AT1G24440, RING/U-box superfamily protein: ChIP-seq (seedling)
- TNO1 (AT1G24460), TGN-related, localized SYP41 interacting protein: ChIP-seq (seedling)
- AT1G25260, Ribosomal protein L10 family protein: ChIP-seq (seedling)
- TLP10 (AT1G25280), tubby like protein 10: ChIP-seq (seedling)
- AT1G25390, Protein kinase superfamily protein: ChIP-seq (seedling)
- AT1G25420, Regulator of Vps4 activity in the MVB pathway protein: ChIP-seq (seedling)
- AT1G25480, aluminum activated malate transporter family protein: ChIP-seq (seedling)
- AT1G25500, Plasma-membrane choline transporter family protein: ChIP-seq (seedling)
- DCP5 (AT1G26110), decapping 5: ChIP-seq (seedling)
- AT1G26160, Metal-dependent phosphohydrolase: ChIP-seq (seedling)
- AT1G26420, FAD-binding Berberine family protein: ChIP-seq (seedling)
- AT1G26460, Tetratricopeptide repeat (TPR)-like superfamily protein: ChIP-seq (seedling)
- AT1G26640, Amino acid kinase family protein: ChIP-seq (seedling)
- AT1G26740, Ribosomal L32p protein family: ChIP-seq (seedling)
- EXPA10 (AT1G26770), expansin A10: ChIP-seq (seedling)
- AT1G26800, RING/U-box superfamily protein: ChIP-seq (seedling)
- ORC6 (AT1G26840), origin recognition complex protein 6: ChIP-seq (seedling)
- AT1G26940, Cyclophilin-like peptidyl-prolyl cis-trans isomerase family protein: ChIP-seq (seedling)
- AT1G27050, homeobox leucine zipper protein: ChIP-seq (seedling)
- AT1G27100, Actin cross-linking protein: ChIP-seq (seedling)
- GSTU13 (AT1G27130), glutathione S-transferase tau 13: ChIP-seq (seedling)
- AT1G27290, uncharacterized protein: ChIP-seq (seedling)
- AT1G27350, Ribosome associated membrane protein RAMP4: ChIP-seq (seedling)
- AT1G27385, phosphoribosylformylglycinamidine synthase: ChIP-seq (seedling)
- AT1G27410, DNA repair metallo-beta-lactamase family protein: ChIP-seq (seedling)
- GUT2 (AT1G27440), Exostosin family protein: ChIP-seq (seedling)
- APT1 (AT1G27450), adenine phosphoribosyl transferase 1: ChIP-seq (seedling)
- AT1G27470, transducin family protein / WD-40 repeat family protein: ChIP-seq (seedling)
- AT1G27480, alpha/beta-Hydrolases superfamily protein: ChIP-seq (seedling)
- KLCR3 (AT1G27500), Tetratricopeptide repeat (TPR)-like superfamily protein: ChIP-seq (seedling)
- AT1G27520, Glycosyl hydrolase family 47 protein: ChIP-seq (seedling)
- AT1G27580, F-box protein (DUF295): ChIP-seq (seedling)
- AT1G27670, uncharacterized protein: ChIP-seq (seedling)
- AT1G27750, nucleic acid binding protein: ChIP-seq (seedling)
- ATCSA-1 (AT1G27840), Transducin/WD40 repeat-like superfamily protein: ChIP-seq (seedling)
- AT1G28060, Pre-mRNA-splicing factor 3: ChIP-seq (seedling)
- AT1G28070, ATP-dependent RNA helicase: ChIP-seq (seedling)
- PUP1 (AT1G28230), purine permease 1: ChIP-seq (seedling)
- AT1G28250, uncharacterized protein: ChIP-seq (seedling)
- AT1G28280, VQ motif-containing protein: ChIP-seq (seedling)
- AT1G28410, myosin heavy chain-like protein: ChIP-seq (seedling)
- GRX480 (AT1G28480), Thioredoxin superfamily protein: ChIP-seq (seedling)
- AT1G28500, hypothetical protein (DUF626): ChIP-seq (seedling)
- AT1G28570, SGNH hydrolase-type esterase superfamily protein: ChIP-seq (seedling)
- AT1G28660, GDSL-like Lipase/Acylhydrolase superfamily protein: ChIP-seq (seedling)
- AT1G28760, guanosine-3',5'-bis (diphosphate) 3'-pyrophosphohydrolase, putative (DUF2215): ChIP-seq (seedling)
- NUDX15 (AT1G28960), nudix hydrolase homolog 15: ChIP-seq (seedling)
- ATS9 (AT1G29150), non-ATPase subunit 9: ChIP-seq (seedling)
- AT1G29250, Alba DNA/RNA-binding protein: ChIP-seq (seedling)
- AT1G29357, ncRNA: ChIP-seq (seedling)
- COR413IM1 (AT1G29395), COLD REGULATED 314 INNER MEMBRANE 1: ChIP-seq (seedling)
- AT1G29420, SAUR-like auxin-responsive protein family: ChIP-seq (seedling)
- AT1G29460, SAUR-like auxin-responsive protein family: ChIP-seq (seedling)
- AT1G29465, uncharacterized protein: ChIP-seq (seedling)
- AT1G29470, S-adenosyl-L-methionine-dependent methyltransferases superfamily protein: ChIP-seq (seedling)
- AT1G29550, Eukaryotic initiation factor 4E protein: ChIP-seq (seedling)
- AT1G29710, Tetratricopeptide repeat (TPR)-like superfamily protein: ChIP-seq (seedling)
- AT1G29880, glycyl-tRNA synthetase / glycine-tRNA ligase: ChIP-seq (seedling)
- CAB2 (AT1G29920), chlorophyll A/B-binding protein 2: ChIP-seq (seedling)
- NUDX25 (AT1G30110), nudix hydrolase homolog 25: ChIP-seq (seedling)
- PDH-E1 BETA (AT1G30120), pyruvate dehydrogenase E1 beta: ChIP-seq (seedling)
- AT1G30190, cotton fiber protein: ChIP-seq (seedling)
- AT1G30240, proline-, glutamic acid/leucine-rich protein: ChIP-seq (seedling)
- NF-YA7 (AT1G30500), nuclear factor Y, subunit A7: ChIP-seq (seedling)
- AT1G30515, GATA zinc finger protein: ChIP-seq (seedling)
- EMB2279 (AT1G30610), pentatricopeptide (PPR) repeat-containing protein: ChIP-seq (seedling)
- AT1G30630, Coatomer epsilon subunit: ChIP-seq (seedling)
- AT1G30640, Protein kinase family protein: ChIP-seq (seedling)
- AT1G30660, nucleic acid binding protein: ChIP-seq (seedling)
- AT1G30755, elongation factor G, putative (DUF668): ChIP-seq (seedling)
- JMJ18 (AT1G30810), Transcription factor jumonji (jmj) family protein / zinc finger (C5HC2 type) family protein: ChIP-seq (seedling)
- AT1G30880, uncharacterized protein: ChIP-seq (seedling)
- AT1G30890, Integral membrane HRF1 family protein: ChIP-seq (seedling)
- GlcNAc1pUT1 (AT1G31070), N-acetylglucosamine-1-phosphate uridylyltransferase 1: ChIP-seq (seedling)
- KUP10 (AT1G31120), K+ uptake permease 10: ChIP-seq (seedling)
- IMD3 (AT1G31180), isopropylmalate dehydrogenase 3: ChIP-seq (seedling)
- AT1G31410, putrescine-binding periplasmic protein-like protein: ChIP-seq (seedling)
- FEI1 (AT1G31420), Leucine-rich repeat protein kinase family protein: ChIP-seq (seedling)
- AT1G31440, SH3 domain-containing protein: ChIP-seq (seedling)
- TRM9 (AT1G31600), RNA-binding (RRM/RBD/RNP motifs) family protein: ChIP-seq (seedling)
- AT1G31620, uncharacterized protein: ChIP-seq (seedling)
- AT1G31660, bystin-like protein: ChIP-seq (seedling)
- AT1G31780, oligomeric golgi complex subunit: ChIP-seq (seedling)
- AT1G31790, Tetratricopeptide repeat (TPR)-like superfamily protein: ChIP-seq (seedling)
- CYP97A3 (AT1G31800), cytochrome P450, family 97, subfamily A, polypeptide 3: ChIP-seq (seedling)
- AT1G31835, uncharacterized protein: ChIP-seq (seedling)
- AT-IE (AT1G31860), histidine biosynthesis bifunctional protein (HISIE): ChIP-seq (seedling)
- XLG3 (AT1G31930), extra-large GTP-binding protein 3: ChIP-seq (seedling)
- RCD1 (AT1G32230), WWE protein-protein interaction domain protein family: ChIP-seq (seedling)
- HSFA1D (AT1G32330), heat shock transcription factor A1D: ChIP-seq (seedling)
- ESP3 (AT1G32490), RNA helicase family protein: ChIP-seq (seedling)
- AT1G32530, RING/U-box superfamily protein: ChIP-seq (seedling)
- AT1G32610, hydroxyproline-rich glycoprotein family protein: ChIP-seq (seedling)
- AT1G32620, tRNA-Met: ChIP-seq (seedling)
- MYC2 (AT1G32640), Basic helix-loop-helix (bHLH) DNA-binding family protein: ChIP-seq (seedling)
- AT1G32710, Cytochrome c oxidase, subunit Vib family protein: ChIP-seq (seedling)
- CID11 (AT1G32790), CTC-interacting domain 11: ChIP-seq (seedling)
- AT1G32928, Avr9/Cf-9 rapidly elicited protein: ChIP-seq (seedling)
- AT1G32980, Subtilisin-like serine endopeptidase family protein: ChIP-seq (seedling)
- PRPL11 (AT1G32990), plastid ribosomal protein l11: ChIP-seq (seedling)
- AT1G33250, beta-1,3-n-acetylglucosaminyltransferase radical fringe protein, putative (DUF604): ChIP-seq (seedling)
- AT1G33360, ATP-dependent Clp protease: ChIP-seq (seedling)
- FAS4 (AT1G33390), RNA helicase family protein: ChIP-seq (seedling)
- AT1G33780, electron transporter, putative (DUF179): ChIP-seq (seedling)
- AT1G33810, zinc finger/BTB domain protein: ChIP-seq (seedling)
- AT1G33970, P-loop containing nucleoside triphosphate hydrolases superfamily protein: ChIP-seq (seedling)
- UPF3 (AT1G33980), Smg-4/UPF3 family protein: ChIP-seq (seedling)
- MES14 (AT1G33990), methyl esterase 14: ChIP-seq (seedling)
- OHP2 (AT1G34000), one-helix protein 2: ChIP-seq (seedling)
- AT1G34040, Pyridoxal phosphate (PLP)-dependent transferases superfamily protein: ChIP-seq (seedling)
- AT1G34220, Regulator of Vps4 activity in the MVB pathway protein: ChIP-seq (seedling)
- AT1G35220, FAM91 carboxy-terminus protein: ChIP-seq (seedling)
- AT1G35330, RING/U-box superfamily protein: ChIP-seq (seedling)
- AT1G35350, EXS (ERD1/XPR1/SYG1) family protein: ChIP-seq (seedling)
- AT1G35780, N-lysine methyltransferase: ChIP-seq (seedling)
- ACC1 (AT1G36160), acetyl-CoA carboxylase 1: ChIP-seq (seedling)
- AT1G36280, L-Aspartase-like family protein: ChIP-seq (seedling)
- AT1G42480, TLR4 regulator/MIR-interacting MSAP protein: ChIP-seq (seedling)
- PMI1 (AT1G42550), plastid movement impaired1: ChIP-seq (seedling)
- ty2 (AT1G43560), thioredoxin Y2: ChIP-seq (seedling)
- RAB18 (AT1G43890), RAB GTPASE HOMOLOG B18: ChIP-seq (seedling)
- AT1G44125, ncRNA: ChIP-seq (seedling)
- TRX5 (AT1G45145), thioredoxin H-type 5: ChIP-seq (seedling)
- AT1G45170, outer envelope pore 24B-like protein: ChIP-seq (seedling)
- AT1G45248, Nucleolar histone methyltransferase-related protein: ChIP-seq (seedling)

Regulon: PIF4 regulon
Regulator gene: AT2G43010, phytochrome interacting factor 4
